5 reactions in ModelSEED biochemistry, ordered through shared intermediates.

1. Carnitine + gamma-butyrobetainyl-CoA <=> gamma-butyrobetaine + Carnitinyl-CoA
  RXN0-3601.c, rxn08254; EC 2.8.3.-, 2.8.3.21; dG'0 -0.3 +/- 0.4 kcal/mol (eQuilibrator)
2. Carnitinyl-CoA <=> H2O + crotonobetainyl-CoA
  CARNDETRU-RXN.c, rxn08258; EC 4.2.1.-, 4.2.1.149; dG'0 0.6 +/- 0.4 kcal/mol (eQuilibrator)
3. gamma-butyrobetainyl-CoA + Acceptor <=> crotonobetainyl-CoA + Donor-H2
  CROBETREDUCT-RXN.c, rxn19329; EC 1.3.99.-
4. ATP + CoA + Carnitine <=> PPi + AMP + Carnitinyl-CoA
  LCARNCOALIG-RXN.c, rxn20027; EC 6.2.1.-, 6.2.1.48; dG'0 -2.0 +/- 0.5 kcal/mol (eQuilibrator)
5. gamma-butyrobetainyl-CoA + ETF-Oxidized <=> crotonobetainyl-CoA + ETF-Reduced
  unnamed reaction, rxn42564; EC 1.3.8.13

These steps belong to the MetaCyc pathway L-carnitine degradation I.
Classes: Carnitine Degradation; Amine and Polyamine Degradation; Degradation/Utilization/Assimilation